Relations of Homo sapiens FAM25BP in Comparative Toxicogenomics Database, through Pathway Commons

FAM25BP is affected by valproic acid [PMID 29154799].